FabR regulon
Pseudoalteromonas haloplanktis TAC125, RegPrecise 3

Biological process: Fatty acid biosynthesis
Effector: Unsaturated acyl-ACP; Unsaturated acyl-CoA
Regulator family: TetR
Regulator locus tag: PSHAa2896
Regulog: FabR - Alteromonadales
Regulator type: Transcription factor
Regulation mode: repressor
Size: 9 genes in 7 operons
Method: comparative genomics reconstruction; positions are relative to the first gene's start codon

Regulated operons:
Operon OLE1
  Site: AGCTTACAGTTGTACGCT at -31 (score 6.2)
  OLE1 (PSHAa2897): Fatty acid desaturase (EC 1.14.19.1)
Operon fabR
  Site: AGCGTACAACTGTAAGCT at -113 (score 6.2)
  fabR (PSHAa2896): Unsaturated fatty acid biosythesis repressor FabR, TetR family
Operon fabA
  Site: AGCGTACAAGTGTACGCT at -54 (score 6.4)
  fabA (PSHAa1491): 3-hydroxydecanoyl-[acyl-carrier-protein] dehydratase (EC 4.2.1.60)
Operon plsC-rraB
  Site: AGCGTACACTTGTGCGCT at -92 (score 5.9)
  plsC (PSHAa2584): 1-acyl-sn-glycerol-3-phosphate acyltransferase (EC 2.3.1.51)
  rraB (PSHAa2583): Ribonuclease E inhibitor RraB
Operon desC-desB
  Sites: AGCGTACACTTGTGCGCT at -160 (score 5.9); GGCGCACACGTGTAAGCC at -133 (score 5.3)
  desC (PSHAa1268): Flavodoxin reductases (ferredoxin-NADPH reductases) family 1
  desB (PSHAa1269): Acyl-CoA delta-9-desaturase, DesB
Operon hyIII
  Site: AGCGTACACACGTACACT at -47 (score 5.2)
  hyIII (PSHAb0446): COG1272: Predicted membrane protein hemolysin III homolog
Operon fabB
  Site: AGAGTACAAGTGTACGCT at -93 (score 5.8)
  fabB (PSHAa2080): 3-oxoacyl-[acyl-carrier-protein] synthase, KASI (EC 2.3.1.41)
